PTPN9
Organism: Homo sapiens
Identifier: P43378
Protein name: Tyrosine-protein phosphatase non-receptor type 9

Regulation collected from pathway and interaction resources:
- MYC (Myc proto-oncogene protein) inhibits PTPN9 [SPIKE; PMID 17093053]
- AR (Androgen receptor) induces transcription of PTPN9 [DoRothEA-A, DoRothEA-reviews, HTRIdb, DoRothEA confidence A; PMID 17721441, 20610535]
- hsa-miR-197 targets the mRNA of PTPN9 [miRTarBase; PMID 35156900]
- hsa-miR-24-3p targets the mRNA of PTPN9 [miRTarBase; PMID 23418360]
- hsa-miR-96 targets the mRNA of PTPN9 [miRTarBase; PMID 27857177]
- Binding partners, no direction known: AGTRAP [HuRI, IntAct; PMID 21516116, 25416956, 31515488]; CMTM5 [HuRI, IntAct; PMID 21516116, 25416956]; RTN3 [HPRD, HuRI, IntAct, SPIKE; PMID 16189514, 25416956, 31515488]

Intercellular roles and location: intracellular